Organism: Arabidopsis thaliana
Source: AraCyc PMN 17

Reaction steps:
1. salicylate + UDP-α-D-glucose => salicylate β-D-glucose ester + UDP (EC 2.4.1)
   enzyme: salicylate glucosyltransferase (ester-forming), encoded by UGT74F2 (AT2G43820); evidence: PMID 12475971, 18385129, 18248508. Note: UGT74F2 is a glucosyltransferase that acts on benzoate and salicylate [PMID 17085977, 11641410]. It also appears to act on anthranilate [PMID 12475971] and 4-aminobenzoate [PMID 18385129]. A closely related enzyme in Arabidopsis, UGT74F1 seems to possess many over-lapping activities, but, it appears to be expressed at a lower level, and does have some biochemical differences. For instance, while UGT74F2 can catalyze the formation of SGE and SAG in vitro, UGT74F1 only appears to promote the formation of SAG [PMID 18248508]. Transcript levels for UGT74F2 are increased in seedlings exposed to salicylate and abscisic acid, but decreased in responde to gibberellic acid [PMID 12475971]. To date, the subcellular localization and precise biological function of UGT74F2 remain unknown, but, given its ability to act upon several different substrates, it may be involved in multiple biochemical pathways in planta. There is in vivo evidence for its participation in salicylic acid modification based on the reduction of SGE and SAG observed in a ugt74f2 mutant [PMID 18248508].

Genes (2): UGT74F2, UGT74F1

Pathway name: salicylate glucosides biosynthesis III

Identifier: PWY-6624
Pathway class: Salicylate Glycosylation
References: PMID 18248508, 17692286, 10593966, 18944942, 15734913

Summary:
Supporting evidence for this pathway in Arabidopsis thaliana col: Enzyme(s) that catalyzes one or more of the key reactions in this pathway were predicted in Arabidopsis thaliana col. Summary from MetaCyc: General Background Salicylic acid (salicylate; SA) is an aromatic compound commonly found throughout the plant kingdom that is also found in some bacteria. In plants SA affects numerous biological and physiological processes, including plant defense (via the systematic acquired resistance system [PMID 15283665, 12873532]), allelopathy, flowering, and stomatal movement. Given its important signaling role, plants often chemically modify SA by attaching glycosyl, methyl, or other groups to SA to alters its activity, volatility, or other properties. One of the potential glucose-conjugates salicylate β-D-glucose ester (SGE), has been detected in a number of plant species, including Arabidopsis thaliana [PMID 18248508], Nicotiana tabacum, Datura inoxia, and Thlaspi goesingense[PMID 15734913]. The specific biological role of SGE is still under investigation. Unlike the other SA glucose, salicylate 2-O-β-D-glucoside (SAG), SGE is not expected to be a more water soluable form of the compound, and there is evidence that it is not accepted by the vacuolar transporters that require a negative charge [PMID 15032822, 15871031]. SGE may serve as a high energy intermediate form of SA that can be used in additional biochemical pathways, or, it may be another storage form of this important signaling compound [PMID 18248508]. About This Pathway The formation of SGE has been demonstrated in vitro using glucosyltransferases in several plant species, including Ipomoea nil [PMID 17692286], Nicotiana tabacum [PMID 10593966], and Arabidopsis thaliana [PMID 18248508]. In general, the enzymes from these organisms do not have high substrate specificity which may be a beneficial trait that allows the enzymes to detoxify numerous potential xenobiotics.
